MLLT10 (MLLT10 histone lysine methyltransferase DOT1L cofactor)
Homo sapiens, CollecTRI2

Regulator class: candidate transcription cofactor
Content: signed links from curated resources and from text mining of abstracts (ExTRI2); counts in brackets are statements of an increase or a decrease

Activated targets (9):
- ADGRA3 (adhesion G protein-coupled receptor A3): ExTRI2 (2 up, 0 down); PMID 23564351
- CDH1 (cadherin 1): ExTRI2; PMID 35126515
- CEBPA (CCAAT enhancer binding protein alpha): ExTRI2; PMID 31141090
- CTNNB1 (catenin beta 1): ExTRI2; PMID 35126515
- GPR34 (G protein-coupled receptor 34): ExTRI2; PMID 23564351
- HOXA9 (homeobox A9): ExTRI2; PMID 33967269
- IL2 (interleukin 2): ExTRI2; PMID 6195261
- MECOM (MDS1 and EVI1 complex locus): ExTRI2; PMID 22553314
- VIM (vimentin): ExTRI2; PMID 30102091

Repressed targets (5):
- BAX (BCL2 associated X, apoptosis regulator): TRRUST; PMID 15851483
- CDKN1A (cyclin dependent kinase inhibitor 1A): TRRUST; PMID 15851483
- IKZF1 (IKAROS family zinc finger 1): ExTRI2; PMID 18037964, 21765976
- MDM2 (MDM2 proto-oncogene): TRRUST; PMID 15851483
- PCNA (proliferating cell nuclear antigen): ExTRI2; PMID 35126515

Targets with no sign in the literature, given a positive sign by the database's default rules (7):
- KMT2A (lysine methyltransferase 2A): ExTRI2; PMID 7662954, 37478796
- MLLT1 (MLLT1 super elongation complex subunit): ExTRI2; PMID 37031220
- FHL2 (four and a half LIM domains 2): ExTRI2; PMID 22829078
- DOT1L (DOT1 like histone lysine methyltransferase): ExTRI2; PMID 26439302
- PICALM (phosphatidylinositol binding clathrin assembly protein): ExTRI2; PMID 21706055
- JAK1 (Janus kinase 1): ExTRI2; PMID 33690798
- TFAP2A (transcription factor AP-2 alpha): ExTRI2; PMID 28931923
